Regulon: Glycine regulon
Organism: Jannaschia sp. CCS1
Source: RegPrecise 3
Regulator type: RNA regulatory element
Size: 3 genes in 1 operons
Method: comparative genomics reconstruction; positions are relative to the first gene's start codon
Biological process: Glycine metabolism
Effector: Glycine
Regulator family: RF00504
Regulog: Glycine - Rhodobacterales

Regulated operons:
- gcvT-gcvH-gcvP. Element: CGCAACCGTAGGGAG... at -250 (score 41.3); GACATAACTCTGGAG... at -148 (score 43.9). Genes: gcvT (Jann_3620): Aminomethyltransferase (glycine cleavage system T protein) (EC 2.1.2.10); gcvH (Jann_3621): Glycine cleavage system H protein; gcvP (Jann_3622): Glycine dehydrogenase [decarboxylating] (glycine cleavage system P protein) (EC 1.4.4.2).
